# transmembrane phobius
Organism: Homo sapiens
Source: Almen2009, locational category of intercellular communication
Parent category: transmembrane predicted

Members (1766):
- , AASDH, AATK, ABHD1, ABHD12, ABHD2, ABHD6, ACBD4, ACBD5, ACE, ACE2, ACMSD, ACP2, ACP3, ACP4, ACSF2, ACSL1, ACSL3, ACSL4, ACSM1, ACVR1, ACVR1B, ACVR1C, ACVR2A, ACVR2B, ADAM10, ADAM11, ADAM12, ADAM15, ADAM17, ADAM18, ADAM2, ADAM21, ADAM23, ADAM28, ADAM30, ADAM32, ADAM33, ADAM8, ADAM9, ADAMTS4, ADIG, AIFM1, AJAP1, ALK, ALKBH5, AMHR2, AMIGO1, AMIGO2, AMIGO3
- AMN, ANKAR, ANKLE2, ANKRD22, ANKRD46, ANPEP, ANTKMT, ANTXR1, ANTXR2, ANTXRL, APCDD1, APLP1, APLP2, APMAP, APOL1, APOO, APP, APRG1, AREG, ARFGEF3, ARHGAP26, ARHGEF10, ARIH2OS, ARL10, ARLN, ARMC10, ARMCX2, ARMCX3, ARMCX4, ARMCX6, ART1, ART3, ASAH2, ASB11, ASB5, ASPH, ASPHD2, ASPRV1, ATF6, ATF6B, ATOH8, ATP1B1, ATP1B2, ATP1B3, ATP1B4, ATP4B, ATP5MK, ATP6AP1, ATP6AP1L, ATP6AP2
- ATPSCKMT, ATR, ATRAID, ATRNL1, AVL9, AXL, B3GALNT1, B3GALT2, B3GAT2, B3GNT2, B3GNT4, B3GNT5, B4GALNT2, B4GALT1, B4GALT7, BACE2, BAMBI, BAX, BCAM, BCE1, BCL2, BCL2L1, BCL2L13, BCL2L2, BDNF, BDP1, BET1, BET1L, BIK, BMPR1A, BMPR2, BNIP1, BNIP3, BOC, BPNT2, BRI3, BRINP3, BRSK1, BRSK2, BST2, BTC, BTLA, BTN1A1, BTN2A1, BTN2A2, BTN2A3P, BTN3A1, BTN3A2, BTN3A3, BTNL3
- BTNL8, C11orf24, C11orf87, C14orf132, C15orf32, C16orf54, C17orf78, C18orf15, C19orf18, C1GALT1C1, C1QTNF6, C1orf159, C1orf162, C1orf185, C1orf210, C1orf43, C20orf173, C3orf18, C6orf50, C6orf89, C9orf57, CA12, CA14, CA4, CA9, CABP7, CACHD1, CACNA2D3, CADM1, CADM2, CADM3, CADM4, CALY, CAMK2A, CAMK2B, CAMK2G, CANT1, CARD19, CARNS1, CASK, CATSPERD, CATSPERE, CATSPERG, CAV2, CBARP, CCDC136, CCDC167, CCDC90B, CCDC9B, CD101
- CD164, CD164L2, CD180, CD19, CD1A, CD1B, CD1C, CD1D, CD1E, CD2, CD200R1L, CD207, CD209, CD22, CD226, CD244, CD248, CD27, CD300A, CD300C, CD300LD, CD300LF, CD300LG, CD320, CD33, CD34, CD38, CD3E, CD3G, CD4, CD40, CD40LG, CD44, CD46, CD48, CD5, CD52, CD58, CD6, CD68, CD69, CD7, CD70, CD72, CD74, CD79A, CD80, CD83, CD84, CD8B
- CD8B2, CD93, CD96, CD99L2, CDC14B, CDC14C, CDCP1, CDH10, CDH11, CDH12, CDH15, CDH16, CDH17, CDH18, CDH19, CDH2, CDH20, CDH22, CDH24, CDH3, CDH4, CDH5, CDH6, CDH7, CDH9, CDHR1, CDHR2, CDHR3, CDHR5, CDKAL1, CDON, CDRT15L2, CEACAM18, CEACAM19, CEACAM21, CEACAM3, CEACAM4, CEACAM5, CEACAM6, CEACAM7, CEMIP2, CEND1, CEP120, CFAP47, CFAP61, CFAP65, CGRRF1, CHIC1, CHIC2, CHL1
- CHODL, CHST11, CHST12, CHST14, CHST15, CHST2, CHST3, CHST9, CIP2A, CISD1, CKAP4, CLCA2, CLEC10A, CLEC12A, CLEC12B, CLEC14A, CLEC17A, CLEC1A, CLEC1B, CLEC2D, CLEC2L, CLEC4A, CLEC4C, CLEC4D, CLEC4E, CLEC4F, CLEC4G, CLEC4M, CLEC5A, CLEC6A, CLEC7A, CLEC9A, CLECL1P, CLGN, CLIP4, CLMN, CLMP, CLSTN1, CLSTN2, CLTRN, CMTR2, CNPPD1, CNST, CNTFR, CNTN1, CNTNAP1, CNTNAP2, CNTNAP3, CNTNAP3B, CNTNAP5
- COA1, COA3, COL17A1, COL23A1, COL25A1, COLCA1, COLEC12, COMTD1, COPS6, CORIN, COX11, COX4I1, COX4I2, COX6A1, COX6A2, COX6C, COX7A2L, COX8A, COX8C, CPD, CPM, CPOX, CRB1, CRB2, CRB3, CREB3, CREB3L2, CREB3L3, CREB3L4, CRIM1, CRIPTO, CRIPTO3, CRLF2, CRTAM, CSF1, CSF1R, CSF2RB, CSF3R, CSGALNACT2, CSMD1, CSPG4, CSPG5, CTAGE1, CTAGE6, CTLA4, CTXN1, CTXN2, CTXN3, CUTA, CUX1
- CUZD1, CX3CL1, CXADR, CXorf66, CYB5A, CYB5R3, CYP2S1, CYP3A4, CYP4B1, CYP4F12, CYP4F8, CYP4V2, CYP4X1, CYP4Z2P, CYP7A1, DAG1, DBH, DCAKD, DCBLD1, DCC, DCHS1, DCHS2, DCLK3, DDOST, DDR1, DDR2, DENND5B, DEXI, DGAT2L6, DGCR2, DGKE, DHODH, DHRS3, DHX36, DIO1, DIO2, DIPK1A, DLK1, DLK2, DLL1, DLL3, DLL4, DMAC1, DMRT2, DMXL2, DNAJB14, DNAJC10, DNAJC11, DNAJC15, DNAJC16
- DNAJC18, DNAJC30, DNAJC5G, DNER, DPEP1, DPEP2, DPP6, DPY19L2P1, DSC1, DSC2, DSC3, DSCAM, DSG1, DSG2, DSG3, DSG4, DUSP13B, DYM, DYNAP, DYSF, ECE1, ECE2, ECEL1, EDA, EDA2R, EEF1AKMT4, EEF1AKMT4-ECE2, EFCAB14, EFNA3, EFNA4, EFNA5, EFNB1, EFNB2, EFNB3, EGF, EGFR, EIF2AK3, ELAPOR1, ELAPOR2, ELFN2, EMB, EMC1, EMC7, EMCN, EMD, EML2, ENG, ENHO, ENPEP, ENPP1
- ENPP2, ENPP3, ENPP4, ENPP5, ENTPD2, ENTPD6, ENTPD8, ENTREP1, EPB41L3, EPCAM, EPGN, EPHA1, EPHA10, EPHA3, EPHA4, EPHA7, EPHB1, EPHB2, EPHB3, EPHB4, EPHX3, EPHX4, EPOR, EQTN, ERBB2, ERBB3, ERBB4, EREG, ERMAP, ERN1, ERVFC1, ERVFC1-1, ERVMER34-1, ERVPABLB-1, ESAM, ESYT3, ETNK1, EVA1B, EVA1C, EVC, EVC2, EVI2A, EXT1, EXTL3, F11R, F3, FAAH, FAM151A, FAM162B, FAM163A
- FAM163B, FAM171B, FAM174A, FAM174B, FAM180B, FAM187A, FAM200A, FAM209A, FAM209B, FAM210A, FAM234A, FAM234B, FAM241A, FAM24A, FAM24B, FAM3D, FAM98B, FANCD2, FASLG, FAT2, FAT4, FATE1, FAXC, FBXW7, FCAR, FCER2, FCGR1A, FCGR2A, FCGR2C, FCGRT, FCMR, FCRL1, FCRL2, FCRL3, FCRL4, FCRL6, FCRLA, FDFT1, FER1L5, FER1L6, FGF6, FGFR1, FGFRL1, FIBCD1, FIMP, FIS1, FKBP11, FLRT3, FLT1, FLT3LG
- FLT4, FMO1, FMO2, FMO3, FMO4, FMO5, FMO6P, FNDC3A, FNDC3B, FNDC4, FNDC5, FNDC9, FOLH1, FOLR1, FREM2, FRMD3, FRMD5, FRRS1L, FURIN, FUT2, FUT4, FUT5, FUT6, FUT7, FUT8, FUT9, FXYD3, FXYD4, FXYD6, FXYD6P3, FXYD7, G0S2, GAA, GAFA1, GAL3ST4, GALNT1, GALNT11, GALNT14, GALNT16, GALNT18, GALNT3, GALNT7, GALNT9, GALNTL5, GAPT, GCNT2, GCNT3, GFRA3, GFRAL, GGT7
- GHR, GIMAP5, GINM1, GK2, GLG1, GLIPR1, GLIPR1L2, GLMP, GLT8D2, GOLGA5, GOLGB1, GOLIM4, GOSR1, GOSR2, GP1BB, GP5, GP9, GPA33, GPAM, GPATCH2L, GPC4, GPX8, GRAMD1A, GRAMD1C, GRAMD2A, GRAMD2B, GRHL1, GTSCR1, GUCY2C, GUCY2F, GULP1, GYPA, GYPC, GYPE, HAVCR1, HAVCR2, HBEGF, HEG1, HEPACAM, HEPACAM2, HEPHL1, HERC4, HERPUD2, HFE, HIF3A, HILPDA, HJV, HKDC1, HLA-A, HLA-B
- HLA-C, HLA-DMA, HLA-DMB, HLA-DOA, HLA-DOB, HLA-DPA1, HLA-DPB1, HLA-DQA2, HLA-DRA, HLA-DRB1, HLA-DRB5, HLA-G, HMOX1, HPR, HRCT1, HRK, HS3ST2, HS3ST3B1, HS3ST6, HS6ST3, HSD11B1, HSD17B2, HSD3B2, HSD3B7, HTATIP2, HTRA2, HYAL4, ICAM1, ICAM2, ICAM3, ICAM4, ICAM5, ICOS, IER3IP1, IFNAR1, IFNGR1, IFNK, IFNLR1, IFRD1, IGDCC3, IGDCC4, IGF1R, IGF2R, IGFLR1, IGHV3-11, IGSF11, IGSF8, IGSF9, IGSF9B, IL10RA
- IL11RA, IL12RB2, IL13RA1, IL13RA2, IL15RA, IL17RA, IL17RB, IL17RC, IL17RD, IL18R1, IL18RAP, IL1R1, IL1R2, IL1RAP, IL1RAPL1, IL1RAPL2, IL1RL1, IL20RA, IL20RB, IL22RA1, IL23R, IL2RA, IL2RG, IL31RA, IL3RA, IL4R, IL5RA, IL6R, IL6ST, IL7R, ILF3, INAFM1, INO80C, INPP4A, INSRR, IQCF1, IRAG2, ITFG1, ITGA1, ITGA10, ITGA11, ITGA2, ITGA2B, ITGA3, ITGA5, ITGA6, ITGA7, ITGA8, ITGA9, ITGAL
- ITGAV, ITGB1, ITGB2, ITGB3, ITGB4, ITGB6, ITGB7, ITGB8, ITM2A, ITM2B, ITM2C, ITPRIPL2, IZUMO1, JAG1, JAKMIP1, JAKMIP2, JAKMIP3, JAML, JPH1, JPH2, JPH3, JTB, KCNE1, KCNE2, KCNE3, KCNE5, KCNIP4, KCNRG, KCT2, KDR, KEL, KIAA0319, KIAA2013, KIR2DL1, KIR2DL5B, KIR2DS1, KIR2DS3, KIR2DS4, KIR2DS5, KIR3DL3, KIRREL1, KIRREL2, KIRREL3, KIT, KL, KLB, KLRB1, KLRC1, KLRC3, KLRD1
- KLRF1, KLRG1, KLRG2, KNL1, KREMEN1, KREMEN2, KTN1, L1CAM, LACTBL1, LAG3, LAIR1, LAMP3, LAMP5, LARGE1, LAX1, LAYN, LCT, LCTL, LDLR, LDLRAD1, LDLRAD3, LEMD1, LEPR, LETM1, LIFR, LILRA2, LILRA4, LILRA5, LILRB5, LINC00052, LINC00301, LINC00312, LINC00596, LINC00862, LINGO1, LINGO2, LINGO4, LMAN1, LMAN2, LMAN2L, LMLN, LMTK2, LPCAT1, LPCAT2, LRAT, LRCH3, LRCH4, LRFN1, LRFN2, LRFN3
- LRFN4, LRIG2, LRIG3, LRIT1, LRIT3, LRP1, LRP10, LRP11, LRP12, LRP2, LRP3, LRP5, LRP6, LRP8, LRRC15, LRRC19, LRRC24, LRRC25, LRRC3, LRRC32, LRRC37A2, LRRC37A3, LRRC3B, LRRC3C, LRRC4B, LRRC4C, LRRC52, LRRC53, LRRC59, LRRN1, LRRN2, LRRN3, LRRN4, LRRN4CL, LRRTM1, LRRTM2, LRRTM4, LRTM1, LRTM2, LSAMP, LSMEM1, LSMEM2, LSR, LTB, LTBR, LTK, LY6D, LY6G5C, LY6G6C, LY75
- LYPD1, LYPD3, LYPD5, LYPD6B, LYPD8, LYSMD3, LYSMD4, LYVE1, M6PR, MAG, MAGEH1, MAN1A2, MAN1B1, MAN1C1, MAN2A1, MAN2A2, MANBAL, MANSC1, MAPKAPK5, MARCO, MAVS, MBTPS1, MCAM, MCEMP1, MCL1, MCUR1, MDM1, MED12, MEGF10, MEGF11, MEGF8, MEGF9, MEP1B, MERTK, MEST, MET, MFAP3, MFAP3L, MFF, MFN2, MFRP, MGAM, MGAM2, MGAT1, MGAT5, MIA2, MIEF2, MILR1, MINAR1, MINAR2
- MIR17HG, MLANA, MLEC, MME, MMEL1, MMGT1, MMP14, MMP15, MMP16, MMP23B, MMP24, MOGAT2, MOGAT3, MOGS, MOSPD2, MOXD1, MPEG1, MPIG6B, MPL, MPZL1, MPZL2, MR1, MRAP2, MRC1, MRC2, MST1R, MTARC1, MTARC2, MTCL3, MTDH, MTHFD2L, MTLN, MTNAP1, MTUS1, MTX1, MUC1, MUC16, MUC4, MUL1, MXRA8, MYEOV, MYO3B, MYOF, MYORG, MYRF, NAA25, NAALAD2, NAALADL2, NAGPA, NALF1
- NAT14, NAT2, NAT8B, NAT8L, NCAM1, NCAM2, NCKAP1L, NCMAP, NCR1, NCR2, NCR3LG1, NCSTN, NDST1, NDST2, NDST3, NDST4, NDUFA1, NDUFA4, NDUFA4L2, NDUFB11, NDUFB3, NDUFB4, NDUFB5, NDUFB6, NDUFB8, NDUFC1, NECTIN1, NECTIN2, NECTIN4, NEGR1, NEO1, NEPRO, NETO1, NETO2, NEU1, NF2, NFASC, NFXL1, NGFR, NGLY1, NIM1K, NLGN2, NLGN3, NLGN4X, NMES1, NNAT, NOL6, NOTCH2, NOTCH3, NPHS1
- NPHS2, NPIPB13, NPIPB3, NPIPB5, NPR1, NPR2, NPR3, NPTN, NRCAM, NRG1, NRG2, NRG4, NRP2, NRROS, NRXN1, NRXN2, NRXN3, NSDHL, NSG2, NT5E, NTRK1, NTRK3, NUP205, NUP210, NUP210L, NXF5, NXPE1, NXPE2, ODAD1, OGFOD3, OLAH, OLR1, OMA1, OPA3, OPALIN, ORMDL2, ORMDL3, OSBPL5, OSMR, OSTM1, OTOF, OTULINL, P2RX2, P4HTM, PAG1, PAM, PAOX, PAPPA2, PARM1, PARP16
- PCDH11Y, PCDH17, PCDH18, PCDH19, PCDH7, PCDH8, PCDH9, PCDHAC2, PCDHB1, PCDHB10, PCDHB11, PCDHB12, PCDHB13, PCDHB14, PCDHB15, PCDHB16, PCDHB18P, PCDHB2, PCDHB3, PCDHB4, PCDHB5, PCDHB6, PCDHB7, PCDHB8, PCDHB9, PCDHGC5, PDCD1, PDGFRA, PDGFRB, PDZK1IP1, PEAR1, PECAM1, PERM1, PEX10, PEX11A, PEX11B, PEX11G, PGRMC1, PHC3, PHETA1, PHEX, PI16, PIANP, PIGA, PIGK, PIGR, PIGT, PIGX, PIGY, PIK3IP1
- PILRA, PILRB, PKHD1, PLA2R1, PLB1, PLD3, PLD5, PLD6, PLEC, PLEKHB2, PLN, PLSCR4, PLVAP, PLXDC1, PLXDC2, PLXNA1, PLXNA3, PLXNA4, PLXNB1, PLXNB2, PLXNB3, PLXND1, PMEL, PMEPA1, PNISR, PNKD, PNLDC1, PNPLA7, PODXL2, POLR1E, POMK, PPM1L, PPP1R3A, PPP1R3F, PRIMA1, PRLR, PRR7, PRRG1, PRRG2, PRRG3, PRRG4, PRSS45P, PRSS8, PRTG, PTK7, PTPMT1, PTPN1, PTPN2, PTPRB, PTPRCAP
- PTPRF, PTPRH, PTPRN, PTPRN2, PTPRQ, PTPRS, PTPRT, PTPRU, PTTG1IP, PVR, QRFP, QSOX1, QSOX2, RABGAP1, RABGAP1L, RADX, RAET1E, RAET1G, RAMP1, RAMP3, RBM41, RDH16, REDIC1, REEP2, REEP4, RELL1, RELL2, RELT, RET, RGS9BP, RGSL1, RHEX, RHOT1, RHOT2, RIC3, RMDN2, RMDN3, RMND1, RNF122, RNF128, RNF13, RNF133, RNF144A, RNF144B, RNF148, RNF149, RNF150, RNF152, RNF167, RNF180
- RNF183, RNF222, RNF24, RNF32-DT, RNF43, ROBO1, ROBO3, ROBO4, ROMO1, ROR2, ROS1, RPAP2, RPRM, RPRML, RPTOR, RRM2B, RRP12, RSPO3, RTP1, RTP2, RTP3, RTP4, RTP5, S100A10, SARAF, SAYSD1, SCARA5, SCARB1, SCARB2, SCARF1, SCART1, SCCPDH, SCIMP, SCN1B, SCN2B, SCN3B, SCN4B, SDC1, SDC2, SDC3, SDC4, SDCBP, SDR42E2, SEC11C, SEC22B, SEC61B, SECTM1, SEL1L, SEL1L3, SELE
- SELENOK, SELP, SELPLG, SEMA3D, SEMA4A, SEMA4C, SEMA4D, SEMA4F, SEMA4G, SEMA5A, SEMA6A, SEMA6B, SEMA6C, SEMA6D, SERF1A, SERPINA10, SERPINA9, SERPINB13, SERTM1, SEZ6, SEZ6L, SFTPC, SGCA, SGCB, SGCD, SGCG, SGCZ, SGPL1, SHISA2, SHISA3, SHISA4, SHISA5, SHISA8, SHISAL1, SHISAL2A, SHISAL2B, SI, SIGIRR, SIGLEC1, SIGLEC10, SIGLEC12, SIGLEC14, SIGLEC15, SIGLEC5, SIGLEC7, SIGLEC8, SIGLEC9, SIGLECL1, SIRPB1, SIRPB2
- SIRPG, SIT1, SKIL, SLAMF1, SLAMF6, SLAMF7, SLAMF8, SLAMF9, SLC25A33, SLC25A34, SLC25A35, SLC25A44, SLC25A5, SLC27A6, SLC3A1, SLC3A2, SLC51B, SLFN12L, SLITRK1, SLITRK2, SLITRK3, SLITRK4, SLITRK5, SLITRK6, SLMAP, SLN, SMAGP, SMCO2, SMCO4, SMDT1, SMIM10, SMIM11, SMIM12, SMIM14, SMIM15, SMIM20, SMIM21, SMIM24, SMIM3, SMIM34, SMIM8, SMIM9, SMPD1, SMPD4, SNHG28, SNN, SNORC, SNPH, SNX19, SON
- SORCS1, SORCS2, SORCS3, SORL1, SORT1, SPACA1, SPACA3, SPAST, SPATA31A1, SPATA31A3, SPATA31A5, SPATA31A6, SPATA31A7, SPATA31D1, SPATA31D4, SPATA31E1, SPATA31F3, SPATA31J1, SPATA9, SPCS3, SPEM1, SPEM2, SPINT1, SPN, SPRED1, SPRED2, SPRY3, SSMEM1, SSR1, ST14, ST3GAL2, ST3GAL3, ST3GAL5, ST6GALNAC4, ST8SIA3, ST8SIA5, STAB1, STAB2, STIM1, STOM, STOML1, STOML3, STON2, STX10, STX16, STX18, STX1A, STX1B, STX2, STX3
- STX4, STX5, STX6, STX7, STX8, STYK1, SUSD1, SUSD2, SUSD3, SUSD4, SUSD5, SYNE2, SYNE3, SYNJ2, SYNJ2BP, SYT1, SYT10, SYT11, SYT15, SYT2, SYT3, SYT4, SYT5, SYT6, SYT8, SYT9, TACSTD2, TAFAZZIN, TANGO6, TAPBP, TAPBPL, TCTA, TECTA, TENM2, TENM4, TERT, TEX35, TFR2, TFRC, TGFA, TGFBR1, TGFBR2, TGFBR3, TGOLN2, THBD, THSD1, THSD4, THSD7A, TIE1, TIGIT
- TIMD4, TIMM17B, TIMM21, TIMM50, TLR1, TLR10, TLR2, TLR3, TLR4, TMCC3, TMCO2, TMCO5A, TMED1, TMED10, TMED2, TMED4, TMED5, TMED6, TMED7, TMEM105, TMEM106A, TMEM106B, TMEM107, TMEM108, TMEM119, TMEM123, TMEM126A, TMEM130, TMEM132A, TMEM132B, TMEM132D, TMEM132E, TMEM139, TMEM14EP, TMEM154, TMEM158, TMEM167A, TMEM183A, TMEM183BP, TMEM190, TMEM191A, TMEM196, TMEM207, TMEM210, TMEM214, TMEM25, TMEM273, TMEM38B, TMEM52, TMEM52B
- TMEM53, TMEM59L, TMEM68, TMEM81, TMEM89, TMEM92, TMEM95, TMEM98, TMEM9B, TMIE, TMIGD2, TMPO, TMPRSS11A, TMPRSS11B, TMPRSS11D, TMPRSS11E, TMPRSS12, TMPRSS15, TMPRSS2, TMPRSS4, TMPRSS5, TMPRSS6, TMT1A, TMX3, TMX4, TNF, TNFRSF10A, TNFRSF10B, TNFRSF10D, TNFRSF11A, TNFRSF13B, TNFRSF13C, TNFRSF14, TNFRSF17, TNFRSF19, TNFRSF1B, TNFRSF21, TNFRSF25, TNFRSF4, TNFRSF8, TNFRSF9, TNFSF10, TNFSF11, TNFSF13, TNFSF13B, TNFSF14, TNFSF15, TNFSF4, TNFSF8, TNFSF9
- TNMD, TNRC6A, TOMM20, TOMM20L, TOMM22, TOMM7, TOMM70, TOR1AIP2, TP53I13, TPBG, TPO, TRABD2A, TRAF3IP3, TRAT1, TREM1, TREML1, TREML4, TREX1, TRHDE, TRIL, TRIM13, TRIM59, TRIQK, TSC1, TSC2, TSSK1B, TSSK2, TTC3, TTMP, TTTY13, TXNDC15, TXNDC16, TYR, TYRO3, TYROBP, TYRP1, TYW1B, UBA1, UBE2J1, UGGT1, UGT1A3, UGT2A1, UGT2A2, UGT2A3, UGT2B10, UGT2B11, UGT2B15, UGT2B28, UGT2B4, UGT2B7
- UGT3A1, UGT3A2, UGT8, ULBP1, ULBP2, UMODL1, UNC5A, UNC5B, UNC5C, UNC5CL, UNC5D, UPK2, UPK3A, UPK3BL1, UQCC4, UQCR11, UQCRQ, USE1, USP30, USP9Y, UST, VAMP1, VAMP4, VAMP5, VAMP7, VAMP8, VAPA, VAPB, VASN, VCAM1, VCL, VLDLR, VNN2, VOPP1, VRK2, VSIG1, VSIG10, VSIG2, VSIG4, VSIG8, VSTM1, VSTM4, VTI1A, VTI1B, WBP1L, WDR26, WDR33, WFDC11, WFDC9, XG
- XXYLT1, ZAN, ZBP1, ZFPL1, ZMYM5, ZMYM6, ZMYND12, ZNF615, ZNF672, ZNRF3, ZNRF4, ZP1, ZP2, ZP3, ZP4, ZPLD1